istradefylline
Homo sapiens, Comparative Toxicogenomics Database, MeSH C111599

Interactions in context:
- istradefylline inhibits the reaction [1,3-dipropyl-8-cyclopentylxanthine binds to ADORA2A protein] (PMID 21210664)

Effects on cell and tissue processes:
- HTT protein affects the reaction [istradefylline results in increased adult locomotory behavior] (PMID 21867705)
